Organism: Homo sapiens (Human)

Member: Cytochrome P450 4A11, gene CYP4A11, UniProt Q02928, EC 1.14.14.1, 1.14.14.80
  an organic molecule + reduced [NADPH--hemoprotein reductase] + O2 => an alcohol + oxidized [NADPH--hemoprotein reductase] + H2O + H(+) [RHEA:17149] PMID:10553002, PMID:10660572, PMID:15611369, PMID:1739747, PMID:7679927, PMID:8914854
  an omega-methyl-long-chain fatty acid + reduced [NADPH--hemoprotein reductase] + O2 => an omega-hydroxy-long-chain fatty acid + oxidized [NADPH--hemoprotein reductase] + H2O + H(+) [RHEA:56748] PMID:10553002, PMID:1739747, PMID:7679927, PMID:10620324
  dodecanoate + reduced [NADPH--hemoprotein reductase] + O2 => 12-hydroxydodecanoate + oxidized [NADPH--hemoprotein reductase] + H2O + H(+) [RHEA:38947] PMID:10553002, PMID:10620324, PMID:15611369, PMID:1739747, PMID:18065749, PMID:8914854
  tetradecanoate + reduced [NADPH--hemoprotein reductase] + O2 => 14-hydroxytetradecanoate + oxidized [NADPH--hemoprotein reductase] + H2O + H(+) [RHEA:40203] PMID:10553002, PMID:10620324, PMID:1739747
  hexadecanoate + reduced [NADPH--hemoprotein reductase] + O2 => 16-hydroxyhexadecanoate + oxidized [NADPH--hemoprotein reductase] + H2O + H(+) [RHEA:40199] PMID:10553002, PMID:10620324, PMID:1739747
  (9Z)-octadecenoate + reduced [NADPH--hemoprotein reductase] + O2 => 18-hydroxy-(9Z)-octadecenoate + oxidized [NADPH--hemoprotein reductase] + H2O + H(+) [RHEA:41728] PMID:10553002
  (5Z,8Z,11Z,14Z)-eicosatetraenoate + reduced [NADPH--hemoprotein reductase] + O2 => 20-hydroxy-(5Z,8Z,11Z,14Z)-eicosatetraenoate + oxidized [NADPH--hemoprotein reductase] + H2O + H(+) [RHEA:39755] PMID:10620324, PMID:10660572, PMID:15611369
  22-hydroxydocosanoate + reduced [NADPH--hemoprotein reductase] + O2 => 22-oxodocosanoate + oxidized [NADPH--hemoprotein reductase] + 2 H2O + H(+) [RHEA:39055] PMID:18182499
  22-oxodocosanoate + reduced [NADPH--hemoprotein reductase] + O2 => docosanedioate + oxidized [NADPH--hemoprotein reductase] + H2O + 2 H(+) [RHEA:39043] PMID:18182499
  (9R,10S)-epoxy-octadecanoate + reduced [NADPH--hemoprotein reductase] + O2 => 18-hydroxy-(9R,10S)-epoxy-octadecanoate + oxidized [NADPH--hemoprotein reductase] + H2O + H(+) [RHEA:53556] PMID:15145985
  3-hydroxyhexadecanoate + reduced [NADPH--hemoprotein reductase] + O2 => 3,16-dihydroxyhexadecanoate + oxidized [NADPH--hemoprotein reductase] + H2O + H(+) [RHEA:39731] PMID:18065749
  Cofactors: heme
  Regulation: Activated by cytochrome b5.
  Location: Endoplasmic reticulum membrane; Peripheral membrane protein. Microsome membrane; Peripheral membrane protein
  Evidence for the pathway: experimental (PMID:10620324, PMID:10660572, PMID:15611369)
Member: Cytochrome P450 4F11, gene CYP4F11, UniProt Q9HBI6, EC 1.14.14.1, 1.14.14.79, 1.14.14.80, 1.14.14.78
  an organic molecule + reduced [NADPH--hemoprotein reductase] + O2 => an alcohol + oxidized [NADPH--hemoprotein reductase] + H2O + H(+) [RHEA:17149] PMID:15364545, PMID:18065749, PMID:19932081, PMID:24138531, PMID:37373382
  an omega-methyl-long-chain fatty acid + reduced [NADPH--hemoprotein reductase] + O2 => an omega-hydroxy-long-chain fatty acid + oxidized [NADPH--hemoprotein reductase] + H2O + H(+) [RHEA:56748] PMID:15364545, PMID:19932081, PMID:37373382
  dodecanoate + reduced [NADPH--hemoprotein reductase] + O2 => 12-hydroxydodecanoate + oxidized [NADPH--hemoprotein reductase] + H2O + H(+) [RHEA:38947] PMID:18065749
  hexadecanoate + reduced [NADPH--hemoprotein reductase] + O2 => 16-hydroxyhexadecanoate + oxidized [NADPH--hemoprotein reductase] + H2O + H(+) [RHEA:40199] PMID:19932081, PMID:37373382
  (9Z)-octadecenoate + reduced [NADPH--hemoprotein reductase] + O2 => 18-hydroxy-(9Z)-octadecenoate + oxidized [NADPH--hemoprotein reductase] + H2O + H(+) [RHEA:41728] PMID:19932081
  (5Z,8Z,11Z,14Z)-eicosatetraenoate + reduced [NADPH--hemoprotein reductase] + O2 => 20-hydroxy-(5Z,8Z,11Z,14Z)-eicosatetraenoate + oxidized [NADPH--hemoprotein reductase] + H2O + H(+) [RHEA:39755] PMID:15364545, PMID:37373382
  (4Z,7Z,10Z,13Z,16Z,19Z)-docosahexaenoate + reduced [NADPH--hemoprotein reductase] + O2 => 22-hydroxy-(4Z,7Z,10Z,13Z,16Z,19Z)-docosahexaenoate + oxidized [NADPH--hemoprotein reductase] + H2O + H(+) [RHEA:40155] PMID:19932081
  8-hydroxy-(5Z,9E,11Z,14Z)-eicosatetraenoate + reduced [NADPH--hemoprotein reductase] + O2 => 8,20-dihydroxy-(5Z,9E,11Z,14Z)-eicosatetraenoate + oxidized [NADPH--hemoprotein reductase] + H2O + H(+) [RHEA:48660] PMID:15364545
  3-hydroxyhexadecanoate + reduced [NADPH--hemoprotein reductase] + O2 => 3,16-dihydroxyhexadecanoate + oxidized [NADPH--hemoprotein reductase] + H2O + H(+) [RHEA:39731] PMID:18065749, PMID:19932081
  3-hydroxyoctadecanoate + reduced [NADPH--hemoprotein reductase] + O2 => 3,18-dihydroxyoctadecanoate + oxidized [NADPH--hemoprotein reductase] + H2O + H(+) [RHEA:39735] PMID:18065749
  phylloquinone + reduced [NADPH--hemoprotein reductase] + O2 => omega-hydroxyphylloquinone + oxidized [NADPH--hemoprotein reductase] + H2O + H(+) [RHEA:41516] PMID:24138531
  menaquinone-4 + reduced [NADPH--hemoprotein reductase] + O2 => omega-hydroxymenaquinone-4 + oxidized [NADPH--hemoprotein reductase] + H2O + H(+) [RHEA:41520] PMID:24138531
  2-hexyl-5-pentylresorcinol + reduced [NADPH--hemoprotein reductase] + O2 = 2-hexyl-5-(5-hydroxypentyl)resorcinol + oxidized [NADPH--hemoprotein reductase] + H2O + H(+) [RHEA:76895] PMID:36565673
  2-hexyl-5-heptylresorcinol + reduced [NADPH--hemoprotein reductase] + O2 = 2-hexyl-5-(7-hydroxyheptyl)resorcinol + oxidized [NADPH--hemoprotein reductase] + H2O + H(+) [RHEA:76963] PMID:36565673
  12-hydroxy-(5Z,8Z,10E,14Z)-eicosatetraenoate + reduced [NADPH--hemoprotein reductase] + O2 => 12,20-dihydroxy-(5Z,8Z,10E,14Z)-eicosatetraenoate + oxidized [NADPH--hemoprotein reductase] + H2O + H(+) [RHEA:48664] PMID:37373382
  15-hydroxy-(5Z,8Z,11Z,13E)-eicosatetraenoate + reduced [NADPH--hemoprotein reductase] + O2 = 15,20-dihydroxy-(5Z,8Z,11Z,13E)-eicosatetraenoate + oxidized [NADPH--hemoprotein reductase] + H2O + H(+) [RHEA:78611] PMID:37373382
  Cofactors: heme
  Regulation: Inhibition of the long-chain fatty acid omega-monooxygenase activity by 4-hydroxynonenal (4-HNE) conjugation.
  Location: Endoplasmic reticulum membrane; Single-pass membrane protein. Microsome membrane; Single-pass membrane protein
  Evidence for the pathway: experimental (PMID:15364545)

Pathway: oxylipin biosynthesis (lipid metabolism) in Homo sapiens (Human).
